One subsystem of Corynebacterium tuberculostearicum strain DSM 44922 (BioModels MODEL2407310001), a genome-scale metabolic model of Corynebacterium tuberculostearicum: 8 reactions and 9 genes.
The model assigns no subsystems; reactions are grouped by the KEGG pathway of their KEGG reaction, so a group may be only a fragment of its pathway.

- 2-Oxoglutarate + L-Alanine <-> L-Glutamate + Pyruvate in the cytosol. L-alanine transaminase (EC 2.6.1.2), encoded by WP_179386320.1 or WP_179387070.1.
- 2-Oxoglutarate + L-Aspartate <-> L-Glutamate + Oxaloacetate in the cytosol. Aspartate transaminase (EC 2.6.1.1), encoded by WP_179387070.1.
- L-Malate + NAD+ <-> H+ + NADH + Oxaloacetate in the cytosol. Malate dehydrogenase (EC 1.1.1.299, 1.1.1.37), encoded by I6I74_RS02605.
- D-Fructose 1,6-bisphosphate <-> Dihydroxyacetone phosphate + Glyceraldehyde 3-phosphate in the cytosol. Fructose-bisphosphate aldolase (EC 4.1.2.13), encoded by WP_005329326.1.
- Dihydroxyacetone phosphate <-> Glyceraldehyde 3-phosphate in the cytosol. Triose-phosphate isomerase (EC 5.3.1.1), encoded by WP_005328415.1.
- Glyceraldehyde 3-phosphate + NAD+ + Phosphate <-> 3-Phospho-D-glyceroyl phosphate + H+ + NADH in the cytosol. Glyceraldehyde-3-phosphate dehydrogenase (EC 1.2.1.12, 1.2.1.59), encoded by WP_179386262.1 or WP_179386533.1.
- 3-Phospho-D-glycerate + ATP <-> 3-Phospho-D-glyceroyl phosphate + ADP in the cytosol. Phosphoglycerate kinase (EC 2.7.2.3), encoded by WP_005328416.1.
- D-Ribulose 5-phosphate <-> D-Xylulose 5-phosphate in the cytosol. Ribulose 5-phosphate 3-epimerase (EC 5.1.3.1), encoded by WP_179386542.1.

Subsystem: Carbon fixation in photosynthetic organisms